Copper is required for oncogenic BRAF signaling and tumorigenesis
Copper is required for oncogenic BRAF signaling and tumorigenesis. Donita C. Brady, et al. Nature. 2014 May 22;509(7501):492-496. PMC4138975, F10

Inactivation of the signaling pathway is denoted in grey and dashed lines, gain of function mutations are denoted in green and loss of function mutations are denoted in red.

Possible Homo sapiens genes, matched automatically to the figure's text: MAPK1, BRAF, SLC31A1, MAP2K2, MAP2K1, MAPK3
